Organism: Rattus norvegicus (Rat)

Member: Alpha-(1,3)-fucosyltransferase 4, gene Fut4, UniProt Q62994, EC 2.4.1.152
  a beta-D-galactosyl-(1->4)-N-acetyl-beta-D-glucosaminyl derivative + GDP-beta-L-fucose => a beta-D-galactosyl-(1->4)-[alpha-L-fucosyl-(1->3)]-N-acetyl-beta-D-glucosaminyl derivative + GDP + H(+) [RHEA:14257]
  an N-acetyl-alpha-neuraminyl-(2->3)-beta-D-galactosyl-(1->4)-N-acetyl-beta-D-glucosaminyl derivative + GDP-beta-L-fucose => an alpha-Neu5Ac-(2->3)-beta-D-Gal-(1->4)-[alpha-L-Fuc-(1->3)]-beta-D-GlcNAc derivative + GDP + H(+) [RHEA:56076]
  an alpha-Neu5Ac-(2->3)-beta-D-Gal-(1->4)-beta-D-GlcNAc-(1->3)-beta-D-Gal-(1->4)-beta-D-GlcNAc derivative + GDP-beta-L-fucose => an alpha-Neu5Ac-(2->3)-beta-D-Gal-(1->4)-beta-D-GlcNAc-(1->3)-beta-D-Gal-(1->4)-[alpha-L-Fuc-(1->3)]-beta-D-GlcNAc derivative + GDP + H(+) [RHEA:68044]
  an alpha-Neu5Ac-(2->3)-beta-D-Gal-(1->4)-beta-D-GlcNAc6S derivative + GDP-beta-L-fucose => an alpha-Neu5Ac-(2->3)-beta-D-Gal-(1->4)-[alpha-L-Fuc-(1->3)]-beta-D-GlcNAc6S derivative + GDP + H(+) [RHEA:62004]
  Location: Golgi apparatus, Golgi stack membrane; Single-pass type II membrane protein
  Evidence for the pathway: by similarity
Member: Alpha-(1,3)-fucosyltransferase 7, gene Fut7, UniProt Q712G6, EC 2.4.1.-
  an N-acetyl-alpha-neuraminyl-(2->3)-beta-D-galactosyl-(1->4)-N-acetyl-beta-D-glucosaminyl derivative + GDP-beta-L-fucose => an alpha-Neu5Ac-(2->3)-beta-D-Gal-(1->4)-[alpha-L-Fuc-(1->3)]-beta-D-GlcNAc derivative + GDP + H(+) [RHEA:56076] PMID:16218937
  a neolactoside IV(3)-alpha-NeuAc-nLc4Cer + GDP-beta-L-fucose => a neolactoside IV(3)-alpha-NeuNAc,III(3)-alpha-Fuc-nLc4Cer + GDP + H(+) [RHEA:48392]
  a neolactoside VI(3)-alpha-NeuNAc-nLc6Cer + GDP-beta-L-fucose => a neolactoside VI(3)-alpha-NeuAc,V(3)-alphaFuc-nLc6Cer + GDP + H(+) [RHEA:48356]
  an alpha-Neu5Ac-(2->3)-beta-D-Gal-(1->4)-beta-D-GlcNAc-(1->3)-beta-D-Gal-(1->4)-[alpha-L-Fuc-(1->3)]-beta-D-GlcNAc derivative + GDP-beta-L-fucose => an alpha-Neu5Ac-(2->3)-beta-D-Gal-(1->4)-[alpha-L-Fuc-(1->3)]-beta-D-GlcNAc-(1->3)-beta-D-Gal-(1->4)-[alpha-L-Fuc-(1->3)]-beta-D-GlcNAc derivative + GDP + H(+) [RHEA:52864]
  an alpha-Neu5Ac-(2->3)-beta-D-Gal-(1->4)-beta-D-GlcNAc6S derivative + GDP-beta-L-fucose => an alpha-Neu5Ac-(2->3)-beta-D-Gal-(1->4)-[alpha-L-Fuc-(1->3)]-beta-D-GlcNAc6S derivative + GDP + H(+) [RHEA:62004]
  alpha-Neu5Ac-(2->3)-beta-D-Gal-(1->4)-beta-D-GlcNAc-(1->3)-beta-D-Gal-(1->4)-D-Glc + GDP-beta-L-fucose => alpha-Neu5Ac-(2->3)-beta-D-Gal-(1->4)-[alpha-L-Fuc-(1->3)]-beta-D-GlcNAc-(1->3)-beta-D-Gal-(1->4)-D-Glc + GDP + H(+) [RHEA:62008]
  alpha-Neu5Ac-(2->3)-beta-D-Gal-(1->4)-beta-D-GlcNAc-(1->3)-beta-D-Gal-(1->4)-[alpha-L-Fuc-(1->3)]-beta-D-GlcNAc-(1->3)-beta-D-Gal-(1->4)-beta-D-GlcNAc + GDP-beta-L-fucose => alpha-Neu5Ac-(2->3)-beta-D-Gal-(1->4)-[alpha-L-Fuc-(1->3)]-beta-D-GlcNAc-(1->3)-beta-D-Gal-(1->4)-[alpha-L-Fuc-(1->3)]-beta-D-GlcNAc-(1->3)-beta-D-Gal-(1->4)-beta-D-GlcNAc + GDP + H(+) [RHEA:62060]
  alpha-Neu5Ac-(2->3)-beta-D-Gal-(1->4)-beta-D-GlcNAc-(1->3)-beta-D-Gal-(1->4)-beta-D-GlcNAc-(1->3)-beta-D-Gal-(1->4)-beta-D-GlcNAc + GDP-beta-L-fucose => alpha-Neu5Ac-(2->3)-beta-D-Gal-(1->4)-[alpha-L-Fuc-(1->3)]-beta-D-GlcNAc-(1->3)-beta-D-Gal-(1->4)-beta-D-GlcNAc-(1->3)-beta-D-Gal-(1->4)-beta-D-GlcNAc + GDP + H(+) [RHEA:62056]
  Regulation: Inhibited by NaCl. Inhibited by GDP in a concentration dependent manner, with an IC(50) value of 93 uM. Also inhibited by GMP and GTP. Inhibited by N-ethylmaleimide. Activated by poly(ethylene glycol) by enhancing the thermal stability of FUT7. Activated by Mn2+, Ca2+, and Mg2+. Both panosialin A and B inhibit activity with IC(50) values of 4.8 and 5.3 ug/ml, respectively. Inhibited by gallic acid (GA) and (-)-epigallocatechin gallate (EGCG) in a time-dependent and irreversible manner with IC(50) values of 60 and 700 nM, respectively.
  Location: Golgi apparatus, Golgi stack membrane; Single-pass type II membrane protein
  Evidence for the pathway: by similarity
Member: Alpha-(1,6)-fucosyltransferase, gene Fut8, UniProt Q6EV76, EC 2.4.1.68
  N(4)-{beta-D-GlcNAc-(1->2)-alpha-D-Man-(1->3)-[beta-D-GlcNAc-(1->2)-alpha-D-Man-(1->6)]-beta-D-Man-(1->4)-beta-D-GlcNAc-(1->4)-beta-D-GlcNAc}-L-asparaginyl-[protein] + GDP-beta-L-fucose => an N(4)-{beta-D-GlcNAc-(1->2)-alpha-D-Man-(1->3)-[beta-D-GlcNAc-(1->2)-alpha-D-Man-(1->6)]-beta-D-Man-(1->4)-beta-D-GlcNAc-(1->4)-[alpha-L-Fuc-(1->6)]-beta-D-GlcNAc}-L-asparaginyl-[protein] + GDP + H(+) [RHEA:12985]
  an N(4)-{beta-D-GlcNAc-(1->2)-alpha-D-Man-(1->3)-[alpha-D-Man-(1->6)]-beta-D-Man-(1->4)-beta-D-GlcNAc-(1->4)-beta-D-GlcNAc}-L-asparaginyl-[protein] + GDP-beta-L-fucose => an N(4)-{beta-D-GlcNAc-(1->2)-alpha-D-Man-(1->3)-[alpha-D-Man-(1->6)]-beta-D-Man-(1->4)-beta-D-GlcNAc-(1->4)-[alpha-L-Fuc-(1->6)]-beta-D-GlcNAc}-L-asparaginyl-[protein] + GDP + H(+) [RHEA:84135]
  Location: Golgi apparatus, Golgi stack membrane; Single-pass type II membrane protein
  Evidence for the pathway: by similarity
Member: 4-galactosyl-N-acetylglucosaminide 3-alpha-L-fucosyltransferase 9, gene Fut9, UniProt Q99JB3, EC 2.4.1.152
  a beta-D-galactosyl-(1->4)-N-acetyl-beta-D-glucosaminyl derivative + GDP-beta-L-fucose => a beta-D-galactosyl-(1->4)-[alpha-L-fucosyl-(1->3)]-N-acetyl-beta-D-glucosaminyl derivative + GDP + H(+) [RHEA:14257] PMID:11020213, PMID:11675393
  an alpha-Neu5Ac-(2->3)-beta-D-Gal-(1->4)-beta-D-GlcNAc-(1->3)-beta-D-Gal-(1->4)-beta-D-GlcNAc derivative + GDP-beta-L-fucose => an alpha-Neu5Ac-(2->3)-beta-D-Gal-(1->4)-beta-D-GlcNAc-(1->3)-beta-D-Gal-(1->4)-[alpha-L-Fuc-(1->3)]-beta-D-GlcNAc derivative + GDP + H(+) [RHEA:68044]
  alpha-N-glycoloylneuraminosyl-(2->3)-beta-D-galactosyl-(1->4)-N-acetyl-beta-D-glucosaminyl-(1->3)-beta-D-galactosyl-(1->4)-N-acetyl-beta-D-glucosaminyl-(1->3)-beta-D-galactosyl-(1->4)-beta-D-glucosyl-(1<->1')-ceramide + GDP-beta-L-fucose => alpha-N-glycoloylneuraminosyl-(2->3)-beta-D-galactosyl-(1->4)-N-acetyl-beta-D-glucosaminyl-(1->3)-beta-D-galactosyl-(1->4)-[alpha-L-fucosyl-(1->3)]-N-acetyl-beta-D-glucosaminyl-(1->3)-beta-D-galactosyl-(1->4)-beta-D-glucosyl-(1<->1')-ceramide + GDP + H(+) [RHEA:48388]
  alpha-D-galactosyl-(1->3)-beta-D-galactosyl-(1->4)-N-acetyl-beta-D-glucosaminyl-(1->3)-beta-D-galactosyl-(1->4)-beta-D-glucosyl-(1<->1')-ceramide + GDP-beta-L-fucose => a neolactoside IV(3)-alpha-Gal,III(3)-alpha-Fuc-nLc4Cer + GDP + H(+) [RHEA:48380]
  a neolactoside nLc4Cer + GDP-beta-L-fucose => a neolactoside III(3)-alpha-Fuc-nLc4Cer + GDP + H(+) [RHEA:48376] PMID:11020213, PMID:11675393
  an N-acetyl-alpha-neuraminyl-(2->3)-beta-D-galactosyl-(1->4)-N-acetyl-beta-D-glucosaminyl derivative + GDP-beta-L-fucose => an alpha-Neu5Ac-(2->3)-beta-D-Gal-(1->4)-[alpha-L-Fuc-(1->3)]-beta-D-GlcNAc derivative + GDP + H(+) [RHEA:56076]
  beta-D-Gal-(1->4)-beta-D-GlcNAc-(1->3)-beta-D-Gal-(1->4)-D-Glc + GDP-beta-L-fucose => beta-D-Gal-(1->4)-[alpha-L-Fuc-(1->3)]-beta-D-GlcNAc-(1->3)-beta-D-Gal-(1->4)-D-Glc + GDP + H(+) [RHEA:77187]
  an alpha-L-Fuc-(1->2)-beta-D-Gal-(1->4)-beta-D-GlcNAc derivative + GDP-beta-L-fucose => an alpha-L-Fuc-(1->2)-beta-D-Gal-(1->4)-[alpha-L-Fuc-(1->3)]-beta-D-GlcNAc derivative + GDP + H(+) [RHEA:77191]
  Regulation: Activated by Mn2+.
  Location: Golgi apparatus, trans-Golgi network membrane; Single-pass type II membrane protein. Golgi apparatus membrane
  Function: Catalyzes alpha(1->3) linkage of fucosyl moiety transferred from GDP-beta-L-fucose to N-acetyl glucosamine (GlcNAc) within type 2 lactosamine (LacNAc, beta-D-Gal-(1->4)-beta-D-GlcNAc-) glycan attached to glycolipids and N- or O-linked glycoproteins. Fucosylates distal type 2 LacNAc and its fucosylated (H-type 2 LacNAc) and sialylated (sialyl-type 2 LacNAc) derivatives to form Lewis x (Lex) (CD15) and Lewis y (Ley) antigenic epitopes involved in cell adhesion and differentiation (By similarity) (PubMed:11020213, PubMed:11675393). Generates Lex epitopes in the brain, presumably playing a role in the maintenance of neuronal stemness and neurite outgrowth in progenitor neural cells (By similarity). Fucosylates the internal type 2 LacNAc unit of the polylactosamine chain to form VIM-2 antigen that serves as recognition epitope for SELE (By similarity). Can also modify milk oligosaccharides in particular type 2 tetrasaccharide LNnT (By similarity).
  Evidence for the pathway: by similarity
Member: Polypeptide N-acetylgalactosaminyltransferase 1, gene Galnt1, UniProt Q10473, EC 2.4.1.41
  L-seryl-[protein] + UDP-N-acetyl-alpha-D-galactosamine = a 3-O-[N-acetyl-alpha-D-galactosaminyl]-L-seryl-[protein] + UDP + H(+) [RHEA:23956]
  L-threonyl-[protein] + UDP-N-acetyl-alpha-D-galactosamine => a 3-O-[N-acetyl-alpha-D-galactosaminyl]-L-threonyl-[protein] + UDP + H(+) [RHEA:52424] PMID:12199709, PMID:12364335, PMID:12419318
  Cofactors: Mn(2+)
  Location: [Polypeptide N-acetylgalactosaminyltransferase 1]: Golgi apparatus, Golgi stack membrane; Single-pass type II membrane protein. [Polypeptide N-acetylgalactosaminyltransferase 1 soluble form]: Secreted
  Function: Catalyzes the initial reaction in O-linked oligosaccharide biosynthesis, the transfer of an N-acetyl-D-galactosamine residue to a serine or threonine residue on the protein receptor (PubMed:12199709, PubMed:12364335, PubMed:12419318). Has a broad spectrum of substrates such as apomucin-, MUC5AC-, MUC1- and MUC2-derived peptides (By similarity).
  Evidence for the pathway: experimental (PMID:12199709, PMID:12364335, PMID:12419318)
Member: Polypeptide N-acetylgalactosaminyltransferase 10, gene Galnt10, UniProt Q925R7, EC 2.4.1.41
  L-seryl-[protein] + UDP-N-acetyl-alpha-D-galactosamine = a 3-O-[N-acetyl-alpha-D-galactosaminyl]-L-seryl-[protein] + UDP + H(+) [RHEA:23956] PMID:11278534
  L-threonyl-[protein] + UDP-N-acetyl-alpha-D-galactosamine = a 3-O-[N-acetyl-alpha-D-galactosaminyl]-L-threonyl-[protein] + UDP + H(+) [RHEA:52424] PMID:11278534
  Cofactors: Mn(2+)
  Location: Golgi apparatus membrane; Single-pass type II membrane protein
Member: Polypeptide N-acetylgalactosaminyltransferase 11, gene Galnt11, UniProt Q6P6V1, EC 2.4.1.41
  L-seryl-[protein] + UDP-N-acetyl-alpha-D-galactosamine = a 3-O-[N-acetyl-alpha-D-galactosaminyl]-L-seryl-[protein] + UDP + H(+) [RHEA:23956]
  L-threonyl-[protein] + UDP-N-acetyl-alpha-D-galactosamine = a 3-O-[N-acetyl-alpha-D-galactosaminyl]-L-threonyl-[protein] + UDP + H(+) [RHEA:52424]
  Cofactors: Mn(2+)
  Location: Golgi apparatus membrane; Single-pass type II membrane protein
  Function: Polypeptide N-acetylgalactosaminyltransferase that catalyzes the initiation of protein O-linked glycosylation and is involved in left/right asymmetry by mediating O-glycosylation of NOTCH1. O-glycosylation of NOTCH1 promotes activation of NOTCH1, modulating the balance between motile and immotile (sensory) cilia at the left-right organiser (LRO). Polypeptide N-acetylgalactosaminyltransferases catalyze the transfer of an N-acetyl-D-galactosamine residue to a serine or threonine residue on the protein receptor. Displays the same enzyme activity toward MUC1, MUC4, and EA2 than GALNT1. Not involved in glycosylation of erythropoietin (EPO) (By similarity).
Member: Polypeptide N-acetylgalactosaminyltransferase 13, gene Galnt13, UniProt Q6UE39, EC 2.4.1.41
  L-seryl-[protein] + UDP-N-acetyl-alpha-D-galactosamine => a 3-O-[N-acetyl-alpha-D-galactosaminyl]-L-seryl-[protein] + UDP + H(+) [RHEA:23956]
  L-threonyl-[protein] + UDP-N-acetyl-alpha-D-galactosamine => a 3-O-[N-acetyl-alpha-D-galactosaminyl]-L-threonyl-[protein] + UDP + H(+) [RHEA:52424]
  Cofactors: Mn(2+)
  Location: Golgi apparatus membrane; Single-pass type II membrane protein
  Evidence for the pathway: by similarity
Member: Polypeptide N-acetylgalactosaminyltransferase 5, gene Galnt5, UniProt O88422, EC 2.4.1.41
  L-seryl-[protein] + UDP-N-acetyl-alpha-D-galactosamine = a 3-O-[N-acetyl-alpha-D-galactosaminyl]-L-seryl-[protein] + UDP + H(+) [RHEA:23956] PMID:9765313
  L-threonyl-[protein] + UDP-N-acetyl-alpha-D-galactosamine = a 3-O-[N-acetyl-alpha-D-galactosaminyl]-L-threonyl-[protein] + UDP + H(+) [RHEA:52424] PMID:9765313
  Cofactors: Mn(2+)
  Location: Golgi apparatus membrane; Single-pass type II membrane protein
  Function: Catalyzes the initial reaction in O-linked oligosaccharide biosynthesis, the transfer of an N-acetyl-D-galactosamine residue to a serine or threonine residue on the protein receptor. Has activity toward EA2 peptide substrate, but has a weak activity toward Muc2, Muc1b, rMuc-2 or mG-Muc substrates.
Member: N-acetylgalactosaminyltransferase 7, gene Galnt7, UniProt Q9R0C5, EC 2.4.1.41
  L-seryl-[protein] + UDP-N-acetyl-alpha-D-galactosamine = a 3-O-[N-acetyl-alpha-D-galactosaminyl]-L-seryl-[protein] + UDP + H(+) [RHEA:23956]
  L-threonyl-[protein] + UDP-N-acetyl-alpha-D-galactosamine = a 3-O-[N-acetyl-alpha-D-galactosaminyl]-L-threonyl-[protein] + UDP + H(+) [RHEA:52424]
  Cofactors: Mn(2+)
  Location: Golgi apparatus membrane; Single-pass type II membrane protein
  Evidence for the pathway: by similarity
Member: Beta-1,3-galactosyl-O-glycosyl-glycoprotein beta-1,6-N-acetylglucosaminyltransferase 3, gene Gcnt3, UniProt Q8CH87, EC 2.4.1.102, 2.4.1.148, 2.4.1.150
  a 3-O-[beta-D-galactosyl-(1->3)-N-acetyl-alpha-D-galactosaminyl]-L-seryl-[protein] + UDP-N-acetyl-alpha-D-glucosamine = 3-O-{beta-D-galactosyl-(1->3)-[N-acetyl-beta-D-glucosaminyl-(1->6)]-N-acetyl-alpha-D-galactosaminyl}-L-seryl-[protein] + UDP + H(+) [RHEA:56212]
  a 3-O-[beta-D-galactosyl-(1->3)-N-acetyl-alpha-D-galactosaminyl]-L-threonyl-[protein] + UDP-N-acetyl-alpha-D-glucosamine = a 3-O-{beta-D-galactosyl-(1->3)-[N-acetyl-beta-D-glucosaminyl-(1->6)]-N-acetyl-alpha-D-galactosaminyl}-L-threonyl-[protein] + UDP + H(+) [RHEA:56216]
  a beta-D-Gal-(1->4)-beta-D-GlcNAc-(1->3)-beta-D-Gal-(1->4)-beta-D-GlcNAc derivative + UDP-N-acetyl-alpha-D-glucosamine = a beta-D-Gal-(1->4)-beta-D-GlcNAc-(1->3)-[beta-D-GlcNAc-(1->6)]-beta-D-Gal-(1->4)-N-acetyl-beta-D-GlcNAc derivative + UDP + H(+) [RHEA:54820]
  3-O-[N-acetyl-beta-D-glucosaminyl-(1->3)-N-acetyl-alpha-D-galactosaminyl]-L-seryl-[protein] + UDP-N-acetyl-alpha-D-glucosamine = 3-O-[N-acetyl-beta-D-glucosaminyl-(1->3)-[N-acetyl-beta-D-glucosaminyl-(1->6)]-N-acetyl-alpha-D-galactosaminyl]-L-seryl-[protein] + UDP + H(+) [RHEA:56188]
  a 3-O-[N-acetyl-beta-D-glucosaminyl-(1->3)-N-acetyl-alpha-D-galactosaminyl]-L-threonyl-[protein] + UDP-N-acetyl-alpha-D-glucosamine = 3-O-[N-acetyl-beta-D-glucosaminyl-(1->3)-[N-acetyl-beta-D-glucosaminyl-(1->6)]-N-acetyl-alpha-D-galactosaminyl]-L-threonyl-[protein] + UDP + H(+) [RHEA:56192]
  Location: Golgi apparatus membrane; Single-pass type II membrane protein
Member: N-acetyllactosaminide alpha-1,3-galactosyltransferase, gene Ggta1, UniProt Q3L7M0, EC 2.4.1.87
  a beta-D-galactosyl-(1->4)-N-acetyl-beta-D-glucosaminyl derivative + UDP-alpha-D-galactose = an alpha-D-galactosyl-(1->3)-beta-D-galactosyl-(1->4)-N-acetyl-beta-D-glucosaminyl derivative + UDP + H(+) [RHEA:13013]
  Cofactors: Mn(2+)
  Location: Golgi apparatus, Golgi stack membrane; Single-pass type II membrane protein
  Evidence for the pathway: by similarity
Member: N-acetyllactosaminide alpha-1,3-galactosyltransferase-like 1, gene Ggta1l1, UniProt G3V9Q9, EC 2.4.1.87
  a beta-D-galactosyl-(1->4)-N-acetyl-beta-D-glucosaminyl derivative + UDP-alpha-D-galactose = an alpha-D-galactosyl-(1->3)-beta-D-galactosyl-(1->4)-N-acetyl-beta-D-glucosaminyl derivative + UDP + H(+) [RHEA:13013]
  Cofactors: Mn(2+)
  Location: Golgi apparatus, Golgi stack membrane; Single-pass type II membrane protein
  Evidence for the pathway: by similarity
Member: Dolichyl-diphosphooligosaccharide--protein glycosyltransferase subunit KCP2, gene Krtcap2, UniProt B2RZC9
  Location: Endoplasmic reticulum membrane; Multi-pass membrane protein
  Function: Subunit of STT3A-containing oligosaccharyl transferase (OST-A) complex that catalyzes the initial transfer of a defined glycan (Glc(3)Man(9)GlcNAc(2) in eukaryotes) from the lipid carrier dolichol-pyrophosphate to an asparagine residue within an Asn-Xaa-Ser/Thr consensus motif in nascent polypeptide chains, the first step in protein N-glycosylation. N-glycosylation occurs cotranslationally and the complex associates with the Sec61 complex at the channel-forming translocon complex that mediates protein translocation across the endoplasmic reticulum (ER). Within the OST-A complex, acts as an adapter that anchors the OST-A complex to the Sec61 complex. May be involved in N-glycosylation of APP (amyloid-beta precursor protein). Can modulate gamma-secretase cleavage of APP by enhancing endoprotelysis of PSEN1.
  Evidence for the pathway: by similarity
Member: Xylosyl- and glucuronyltransferase LARGE2, gene Large2, UniProt Q6P7A1, EC 2.4.-.-, 2.4.2.-, 2.4.1.-
  3-O-[beta-D-GlcA-(1->3)-beta-D-Xyl-(1->4)-Rib-ol-P-Rib-ol-P-3-beta-D-GalNAc-(1->3)-beta-D-GlcNAc-(1->4)-(O-6-P-alpha-D-Man)]-Thr-[protein] + UDP-alpha-D-xylose => 3-O-[alpha-D-Xyl-(1->3)-beta-D-GlcA-(1->4)-beta-D-Xyl-(1->4)-Rib-ol-P-Rib-ol-P-3-beta-D-GalNAc-(1->3)-beta-D-GlcNAc-(1->4)-(O-6-P-alpha-D-Man)]-Thr-[protein] + UDP + H(+) [RHEA:57336]
  3-O-{(1->[3)-alpha-D-Xyl-(1->3)-beta-D-GlcA-(1->](n)-4)-beta-D-Xyl-(1->4)-Rib-ol-P-Rib-ol-P-3-beta-D-GalNAc-(1->3)-beta-D-GlcNAc-(1->4)-O-6-P-alpha-D-Man}-L-Thr-[protein] + UDP-alpha-D-glucuronate => 3-O-{beta-D-GlcA-(1->[3)-alpha-D-Xyl-(1->3)-beta-D-GlcA-(1->](n)-4)-beta-D-Xyl-(1->4)-Rib-ol-P-Rib-ol-P-3-beta-D-GalNAc-(1->3)-beta-D-GlcNAc-(1->4)-O-6-P-alpha-D-Man}-L-Thr-[protein] + UDP + H(+) [RHEA:67924]
  3-O-{beta-D-GlcA-(1->[3)-alpha-D-Xyl-(1->3)-beta-D-GlcA-(1->](n)-4)-beta-D-Xyl-(1->4)-Rib-ol-P-Rib-ol-P-3-beta-D-GalNAc-(1->3)-beta-D-GlcNAc-(1->4)-O-6-P-alpha-D-Man}-L-Thr-[protein] + UDP-alpha-D-xylose => 3-O-{(1->[3)-alpha-D-Xyl-(1->3)-beta-D-GlcA-(1->](n+1)-4)-beta-D-Xyl-(1->4)-Rib-ol-P-Rib-ol-P-3-beta-D-GalNAc-(1->3)-beta-D-GlcNAc-(1->4)-O-6-P-alpha-D-Man}-L-Thr-[protein] + UDP + H(+) [RHEA:68368]
  Cofactors: Mn(2+)
  Location: Golgi apparatus membrane; Single-pass type II membrane protein
  Function: Bifunctional glycosyltransferase with both alpha-1,3-xylosyltransferase and beta-1,3-glucuronyltransferase activities involved in the maturation of alpha-dystroglycan (DAG1) by glycosylation leading to DAG1 binding to laminin G-like domain-containing extracellular proteins with high affinity and in a phosphorylated-O-mannosyl trisaccharide dependent manner. Elongates the glucuronyl-beta-1,4-xylose-beta disaccharide primer structure by adding repeating units [-3-Xylose-alpha-1,3-GlcA-beta-1-] to produce a heteropolysaccharide (By similarity). Supports the maturation of DAG1 more effectively than LARGE1 (By similarity). In addition, can modify both heparan sulfate (HS)- and chondroitin/dermatan sulfate (CS/DS)-proteoglycans (PGs), namely GPC4, with a glycosaminoglycan (GAG)-like polysaccharide composed of xylose and glucuronic acid to confer laminin binding (By similarity).
  Evidence for the pathway: by similarity
Member: Dolichyl-diphosphooligosaccharide--protein glycosyltransferase subunit MAGT1, gene Magt1, UniProt O35777
  Location: Cell membrane; Multi-pass membrane protein. Endoplasmic reticulum. Endoplasmic reticulum membrane; Multi-pass membrane protein
  Function: Accessory component of the STT3B-containing form of the N-oligosaccharyl transferase (OST) complex which catalyzes the transfer of a high mannose oligosaccharide from a lipid-linked oligosaccharide donor to an asparagine residue within an Asn-Xaa-Ser/Thr consensus motif in nascent polypeptide chains. Involved in N-glycosylation of STT3B-dependent substrates. Specifically required for the glycosylation of a subset of acceptor sites that are near cysteine residues; in this function seems to act redundantly with TUSC3. In its oxidized form proposed to form transient mixed disulfides with a glycoprotein substrate to facilitate access of STT3B to the unmodified acceptor site. Also has oxidoreductase-independent functions in the STT3B-containing OST complex possibly involving substrate recognition. Could indirectly play a role in Mg(2+) transport in epithelial cells.
  Evidence for the pathway: by similarity
Member: Endoplasmic reticulum mannosyl-oligosaccharide 1,2-alpha-mannosidase, gene Man1b1, UniProt B2GUY0, EC 3.2.1.113
  N(4)-(alpha-D-Man-(1->2)-alpha-D-Man-(1->2)-alpha-D-Man-(1->3)-[alpha-D-Man-(1->2)-alpha-D-Man-(1->3)-[alpha-D-Man-(1->2)-alpha-D-Man-(1->6)]-alpha-D-Man-(1->6)]-beta-D-Man-(1->4)-beta-D-GlcNAc-(1->4)-beta-D-GlcNAc)-L-asparaginyl-[protein] (N-glucan mannose isomer 9A1,2,3B1,2,3) + 4 H2O = N(4)-(alpha-D-Man-(1->3)-[alpha-D-Man-(1->3)-[alpha-D-Man-(1->6)]-alpha-D-Man-(1->6)]-beta-D-Man-(1->4)-beta-D-GlcNAc-(1->4)-beta-D-GlcNAc)-L-asparaginyl-[protein] (N-glucan mannose isomer 5A1,2) + 4 beta-D-mannose [RHEA:56008]
  N(4)-(alpha-D-Man-(1->2)-alpha-D-Man-(1->2)-alpha-D-Man-(1->3)-[alpha-D-Man-(1->3)-[alpha-D-Man-(1->2)-alpha-D-Man-(1->6)]-alpha-D-Man-(1->6)]-beta-D-Man-(1->4)-beta-D-GlcNAc-(1->4)-beta-D-GlcNAc)-L-asparaginyl-[protein] (N-glucan mannose isomer 8A1,2,3B1,3) + 3 H2O = N(4)-(alpha-D-Man-(1->3)-[alpha-D-Man-(1->3)-[alpha-D-Man-(1->6)]-alpha-D-Man-(1->6)]-beta-D-Man-(1->4)-beta-D-GlcNAc-(1->4)-beta-D-GlcNAc)-L-asparaginyl-[protein] (N-glucan mannose isomer 5A1,2) + 3 beta-D-mannose [RHEA:56028]
  Cofactors: Ca(2+)
  Location: Endoplasmic reticulum membrane; Single-pass type II membrane protein
  Function: Involved in glycoprotein quality control targeting of misfolded glycoproteins for degradation. It primarily trims a single alpha-1,2-linked mannose residue from Man(9)GlcNAc(2) to produce Man(8)GlcNAc(2), but at high enzyme concentrations, as found in the ER quality control compartment (ERQC), it further trims the carbohydrates to Man(5-6)GlcNAc(2) (By similarity).
  Evidence for the pathway: by similarity
Member: Alpha-mannosidase 2, gene Man2a1, UniProt P28494, EC 3.2.1.114
  N(4)-{beta-D-GlcNAc-(1->2)-alpha-D-Man-(1->3)-[alpha-D-Man-(1->3)-[alpha-D-Man-(1->6)]-alpha-D-Man-(1->6)]-beta-D-Man-(1->4)-beta-D-GlcNAc-(1->4)-beta-D-GlcNAc}-L-asparaginyl-[protein] + 2 H2O = 2 alpha-D-mannopyranose + an N(4)-{beta-D-GlcNAc-(1->2)-alpha-D-Man-(1->3)-[alpha-D-Man-(1->6)]-beta-D-Man-(1->4)-beta-D-GlcNAc-(1->4)-beta-D-GlcNAc}-L-asparaginyl-[protein] [RHEA:56052] PMID:1885615
  Cofactors: Zn(2+)
  Regulation: Inhibited by swainsonine.
  Location: Golgi apparatus membrane; Single-pass type II membrane protein
  Evidence for the pathway: curator inference (PMID:1885615)
Member: Alpha-1,3-mannosyl-glycoprotein 2-beta-N-acetylglucosaminyltransferase, gene Mgat1, UniProt Q09325, EC 2.4.1.101
  N(4)-(alpha-D-Man-(1->3)-[alpha-D-Man-(1->3)-[alpha-D-Man-(1->6)]-alpha-D-Man-(1->6)]-beta-D-Man-(1->4)-beta-D-GlcNAc-(1->4)-beta-D-GlcNAc)-L-asparaginyl-[protein] (N-glucan mannose isomer 5A1,2) + UDP-N-acetyl-alpha-D-glucosamine => N(4)-{beta-D-GlcNAc-(1->2)-alpha-D-Man-(1->3)-[alpha-D-Man-(1->3)-[alpha-D-Man-(1->6)]-alpha-D-Man-(1->6)]-beta-D-Man-(1->4)-beta-D-GlcNAc-(1->4)-beta-D-GlcNAc}-L-asparaginyl-[protein] + UDP + H(+) [RHEA:11456]
  an N(4)-{alpha-D-Man-(1->3)-[alpha-D-Man-(1->6)]-beta-D-Man-(1->4)-beta-D-GlcNAc-(1->4)-beta-D-GlcNAc}-L-asparaginyl-[protein] + UDP-N-acetyl-alpha-D-glucosamine => an N(4)-{beta-D-GlcNAc-(1->2)-alpha-D-Man-(1->3)-[alpha-D-Man-(1->6)]-beta-D-Man-(1->4)-beta-D-GlcNAc-(1->4)-beta-D-GlcNAc}-L-asparaginyl-[protein] + UDP + H(+) [RHEA:84123]
  Cofactors: Mn(2+)
  Location: Golgi apparatus membrane; Single-pass type II membrane protein. Cytoplasm, perinuclear region
  Function: Initiates complex N-linked carbohydrate formation. Essential for the conversion of high-mannose to hybrid and complex N-glycans.
  Evidence for the pathway: by similarity
Member: Alpha-1,6-mannosyl-glycoprotein 2-beta-N-acetylglucosaminyltransferase, gene Mgat2, UniProt Q09326, EC 2.4.1.143
  an N(4)-{beta-D-GlcNAc-(1->2)-alpha-D-Man-(1->3)-[alpha-D-Man-(1->6)]-beta-D-Man-(1->4)-beta-D-GlcNAc-(1->4)-beta-D-GlcNAc}-L-asparaginyl-[protein] + UDP-N-acetyl-alpha-D-glucosamine = N(4)-{beta-D-GlcNAc-(1->2)-alpha-D-Man-(1->3)-[beta-D-GlcNAc-(1->2)-alpha-D-Man-(1->6)]-beta-D-Man-(1->4)-beta-D-GlcNAc-(1->4)-beta-D-GlcNAc}-L-asparaginyl-[protein] + UDP + H(+) [RHEA:12941] PMID:7797505
  Cofactors: Mn(2+)
  Location: Golgi apparatus membrane; Single-pass type II membrane protein
  Evidence for the pathway: experimental (PMID:7797505)
Member: Beta-1,4-mannosyl-glycoprotein 4-beta-N-acetylglucosaminyltransferase, gene Mgat3, UniProt Q02527, EC 2.4.1.144
  N(4)-{beta-D-GlcNAc-(1->2)-alpha-D-Man-(1->3)-[beta-D-GlcNAc-(1->2)-alpha-D-Man-(1->6)]-beta-D-Man-(1->4)-beta-D-GlcNAc-(1->4)-beta-D-GlcNAc}-L-asparaginyl-[protein] + UDP-N-acetyl-alpha-D-glucosamine => N(4)-{beta-D-GlcNAc-(1->2)-alpha-D-Man-(1->3)-[beta-D-GlcNAc-(1->4)]-[beta-D-GlcNAc-(1->2)-alpha-D-Man-(1->6)]-beta-D-Man-(1->4)-beta-D-GlcNAc-(1->4)-beta-D-GlcNAc}-L-asparaginyl-[protein] + UDP + H(+) [RHEA:15509]
  an N(4)-{beta-D-GlcNAc-(1->2)-alpha-D-Man-(1->3)-[beta-D-GlcNAc-(1->2)-alpha-D-Man-(1->6)]-beta-D-Man-(1->4)-beta-D-GlcNAc-(1->4)-[alpha-L-Fuc-(1->6)]-beta-D-GlcNAc}-L-asparaginyl-[protein] + UDP-N-acetyl-alpha-D-glucosamine => an N(4)-{beta-D-GlcNAc-(1->2)-alpha-D-Man-(1->3)-[beta-D-GlcNAc-(1->4)]-[beta-D-GlcNAc-(1->2)-alpha-D-Man-(1->6)]-beta-D-Man-(1->4)-beta-D-GlcNAc-(1->4)-[alpha-L-Fuc-(1->6)]-beta-D-GlcNAc}-L-asparaginyl-[protein] + UDP + H(+) [RHEA:83967]
  an N(4)-{beta-D-GlcNAc-(1->2)-alpha-D-Man-(1->3)-[beta-D-Gal-(1->4)-beta-D-GlcNAc-(1->2)-alpha-D-Man-(1->6)]-beta-D-Man-(1->4)-beta-D-GlcNAc-(1->4)-[alpha-L-Fuc-(1->6)]-beta-D-GlcNAc}-L-asparaginyl-[protein] + UDP-N-acetyl-alpha-D-glucosamine => an N(4)-{beta-D-GlcNAc-(1->2)-alpha-D-Man-(1->3)-[beta-D-GlcNAc-(1->4)]-[beta-D-Gal-(1->4)-beta-D-GlcNAc-(1->2)-alpha-D-Man-(1->6)]-beta-D-Man-(1->4)-beta-D-GlcNAc-(1->4)-[alpha-L-Fuc-(1->6)]-beta-D-GlcNAc}-L-asparaginyl-[protein] + UDP + H(+) [RHEA:85375]
  Location: Golgi apparatus, Golgi stack membrane; Single-pass type II membrane protein
  Function: It is involved in the regulation of the biosynthesis and biological function of glycoprotein oligosaccharides. Catalyzes the addition of N-acetylglucosamine in beta 1-4 linkage to the beta-linked mannose of the trimannosyl core of N-linked sugar chains, called bisecting N-acetylglucosamine (GlcNAc). It is one of the most important enzymes involved in the regulation of the biosynthesis of glycoprotein oligosaccharides. The addition of this bisecting GlcNAc residue alters not only the composition, but also the conformation of the N-glycan. The introduction of the bisecting GlcNAc residue results in the suppression of further processing and elongation of N-glycans, precluding the formation of beta-1,6 GlcNAc branching, catalyzed by MGAT5 since it is unable to use the bisected oligosaccharide as a substrate. Addition of bisecting N-acetylglucosamine to CDH1/E-cadherin modulates CDH1 cell membrane location. Inhibits NeuAc-alpha-2,3-Gal-beta-1,4-GlcNAc- formation which modulates sialylation levels and plays a role in cell migration regulation (By similarity). In brain, addition of bisecting N-acetylglucosamine to BACE1 blocks its lysosomal targeting in response to oxidative stress and further degradation which increases its location to early endosome and the APP cleavage (By similarity). Adds bisecting GlcNAc residue to complex-type N-linked-glycans attached on fragment crystallizable (Fc) of IgGs. Readily converts fucosylated and non-fucosylated core glycoforms with terminal GlcNAcs on both antennae. Prior galactosylation of GlcNAc on the alpha(1->3) Man branch prevents N-glycan bisection, whereas galactosylation of GlcNAc on the alpha(1->6) Man branch is permissive.
  Evidence for the pathway: by similarity
Member: Alpha-1,3-mannosyl-glycoprotein 4-beta-N-acetylglucosaminyltransferase A, gene Mgat4a, UniProt Q5M854, EC 2.4.1.145
  N(4)-{beta-D-GlcNAc-(1->2)-alpha-D-Man-(1->3)-[beta-D-GlcNAc-(1->2)-alpha-D-Man-(1->6)]-beta-D-Man-(1->4)-beta-D-GlcNAc-(1->4)-beta-D-GlcNAc}-L-asparaginyl-[protein] + UDP-N-acetyl-alpha-D-glucosamine => N(4)-{beta-D-GlcNAc-(1->2)-[beta-D-GlcNAc-(1->4)]-alpha-D-Man-(1->3)-[beta-D-GlcNAc-(1->2)-alpha-D-Man-(1->6)]-beta-D-Man-(1->4)-beta-D-GlcNAc-(1->4)-beta-D-GlcNAc}-L-asparaginyl-[protein] + UDP + H(+) [RHEA:16057]
  an N(4)-{beta-D-GlcNAc-(1->2)-alpha-D-Man-(1->3)-[alpha-D-Man-(1->6)]-beta-D-Man-(1->4)-beta-D-GlcNAc-(1->4)-beta-D-GlcNAc}-L-asparaginyl-[protein] + UDP-N-acetyl-alpha-D-glucosamine => an N(4)-{beta-D-GlcNAc-(1->2)-[beta-D-GlcNAc-(1->4)]-alpha-D-Man-(1->3)-[alpha-D-Man-(1->6)]-beta-D-Man-(1->4)-beta-D-GlcNAc-(1->4)-beta-D-GlcNAc}-L-asparaginyl-[protein] + UDP + H(+) [RHEA:69615]
  an N(4)-{beta-D-GlcNAc-(1->2)-alpha-D-Man-(1->3)-[beta-D-GlcNAc-(1->2)-[beta-D-GlcNAc-(1->6)]-alpha-D-Man-(1->6)]-beta-D-Man-(1->4)-beta-D-GlcNAc-(1->4)-beta-D-GlcNAc}-L-asparaginyl-[protein] + UDP-N-acetyl-alpha-D-glucosamine => an N(4)-{beta-D-GlcNAc-(1->2)-[beta-D-GlcNAc-(1->4)]-alpha-D-Man-(1->3)-[beta-D-GlcNAc-(1->2)-[beta-D-GlcNAc-(1->6)]-alpha-D-Man-(1->6)]-beta-D-Man-(1->4)-beta-D-GlcNAc-(1->4)-beta-D-GlcNAc}-L-asparaginyl-[protein] + UDP + H(+) [RHEA:69619]
  an N(4)-{beta-D-GlcNAc-(1->2)-alpha-D-Man-(1->3)-[beta-D-GlcNAc-(1->2)-alpha-D-Man-(1->6)]-beta-D-Man-(1->4)-beta-D-GlcNAc-(1->4)-[alpha-L-Fuc-(1->6)]-beta-D-GlcNAc}-L-asparaginyl-[protein] + UDP-N-acetyl-alpha-D-glucosamine => N(4)-{beta-D-GlcNAc-(1->2)-[beta-D-GlcNAc-(1->4)]-alpha-D-Man-(1->3)-[beta-D-GlcNAc-(1->2)-alpha-D-Man-(1->6)]-beta-D-Man-(1->4)-beta-D-GlcNAc-(1->4)-[alpha-L-Fuc-(1->6)]-beta-D-GlcNAc}-asparaginyl-[protein] + UDP + H(+) [RHEA:69623]
  an N(4)-{beta-D-GlcNAc-(1->2)-alpha-D-Man-(1->3)-[beta-D-Gal-(1->4)-beta-D-GlcNAc-(1->2)-alpha-D-Man-(1->6)]-beta-D-Man-(1->4)-beta-D-GlcNAc-(1->4)-beta-D-GlcNAc}-L-asparaginyl-[protein] + UDP-N-acetyl-alpha-D-glucosamine => an N(4)-{beta-D-GlcNAc-(1->2)-[beta-D-GlcNAc-(1->4)]-alpha-D-Man-(1->3)-[beta-D-Gal-(1->4)-beta-D-GlcNAc-(1->2)-alpha-D-Man-(1->6)]-beta-D-Man-(1->4)-beta-D-GlcNAc-(1->4)-beta-D-GlcNAc}-L-asparaginyl-[protein] + UDP + H(+) [RHEA:69627]
  N(4)-{beta-D-GlcNAc-(1->2)-alpha-D-Man-(1->3)-[alpha-D-Man-(1->3)-{alpha-D-Man-(1->6)}-alpha-D-Man-(1->6)]-beta-D-Man-(1->4)-beta-D-GlcNAc-(1->4)-beta-D-GlcNAc}-asparaginyl-[protein] + UDP-N-acetyl-alpha-D-glucosamine => N(4)-{beta-D-GlcNAc-(1->2)-[beta-D-GlcNAc-(1->4)]-alpha-D-Man-(1->3)-[alpha-D-Man-(1->3)-{alpha-D-Man-(1->6)}-alpha-D-Man-(1->6)]-beta-D-Man-(1->4)-beta-D-GlcNAc-(1->4)-beta-D-GlcNAc}-asparaginyl-[protein] + UDP + H(+) [RHEA:69631]
  N(4)-{beta-D-GlcNAc-(1->2)-alpha-D-Man-(1->3)-beta-D-Man-(1->4)-beta-D-GlcNAc-(1->4)-beta-D-GlcNAc}-asparaginyl-[protein] + UDP-N-acetyl-alpha-D-glucosamine => N(4)-{beta-D-GlcNAc-(1->2)-[beta-D-GlcNAc-(1->4)]-alpha-D-Man-(1->3)-beta-D-Man-(1->4)-beta-D-GlcNAc-(1->4)-beta-D-GlcNAc}-asparaginyl-[protein] + UDP + H(+) [RHEA:69635]
  Cofactors: a divalent metal cation
  Regulation: Inhibited by UDP.
  Location: Golgi apparatus membrane; Single-pass type II membrane protein. [Alpha-1,3-mannosyl-glycoprotein 4-beta-N-acetylglucosaminyltransferase A soluble form]: Secreted
  Function: Glycosyltransferase that catalyze the transfer of GlcNAc from UDP-GlcNAc to the GlcNAcbeta1-2Manalpha1-3 arm of the core structure of N-linked glycans through a beta1-4 linkage and participates in the production of tri- and tetra-antennary N-linked sugar chains (By similarity). Involved in glucose transport by mediating SLC2A2/GLUT2 glycosylation, thereby controlling cell-surface expression of SLC2A2 in pancreatic beta cells (By similarity).
  Evidence for the pathway: by similarity
Member: Alpha-1,6-mannosylglycoprotein 6-beta-N-acetylglucosaminyltransferase A, gene Mgat5, UniProt Q08834, EC 2.4.1.155
  N(4)-{beta-D-GlcNAc-(1->2)-[beta-D-GlcNAc-(1->4)]-alpha-D-Man-(1->3)-[beta-D-GlcNAc-(1->2)-alpha-D-Man-(1->6)]-beta-D-Man-(1->4)-beta-D-GlcNAc-(1->4)-beta-D-GlcNAc}-L-asparaginyl-[protein] + UDP-N-acetyl-alpha-D-glucosamine = N(4)-{beta-D-GlcNAc-(1->2)-[beta-D-GlcNAc-(1->4)]-alpha-D-Man-(1->3)-[beta-D-GlcNAc-(1->2)-[beta-D-GlcNAc-(1->6)]-alpha-D-Man-(1->6)]-beta-D-Man-(1->4)-beta-D-GlcNAc-(1->4)-beta-D-GlcNAc}-L-asparaginyl-[protein] + UDP + H(+) [RHEA:16921] PMID:7615638, PMID:8340368
  Location: Golgi apparatus membrane; Single-pass type II membrane protein. [Secreted alpha-1,6-mannosylglycoprotein 6-beta-N-acetylglucosaminyltransferase A]: Secreted
  Function: Catalyzes the addition of N-acetylglucosamine (GlcNAc) in beta 1-6 linkage to the alpha-linked mannose of biantennary N-linked oligosaccharides (PubMed:7615638, PubMed:8340368). Catalyzes an important step in the biosynthesis of branched, complex-type N-glycans, such as those found on EGFR, TGFR (TGF-beta receptor) and CDH2 (By similarity). Via its role in the biosynthesis of complex N-glycans, plays an important role in the activation of cellular signaling pathways, reorganization of the actin cytoskeleton, cell-cell adhesion and cell migration (PubMed:7615638). MGAT5-dependent EGFR N-glycosylation enhances the interaction between EGFR and LGALS3 and thereby prevents rapid EGFR endocytosis and prolongs EGFR signaling. Required for efficient interaction between TGFB1 and its receptor. Enhances activation of intracellular signaling pathways by several types of growth factors, including FGF2, PDGF, IGF, TGFB1 and EGF. MGAT5-dependent CDH2 N-glycosylation inhibits CDH2-mediated homotypic cell-cell adhesion and contributes to the regulation of downstream signaling pathways. Promotes cell migration. Contributes to the regulation of the inflammatory response. MGAT5-dependent TCR N-glycosylation enhances the interaction between TCR and LGALS3, limits agonist-induced TCR clustering, and thereby dampens TCR-mediated responses to antigens. Required for normal leukocyte evasation and accumulation at sites of inflammation (By similarity). Inhibits attachment of monocytes to the vascular endothelium and subsequent monocyte diapedesis (By similarity).
  Function: [Secreted alpha-1,6-mannosylglycoprotein 6-beta-N-acetylglucosaminyltransferase A]: Promotes proliferation of umbilical vein endothelial cells and angiogenesis, at least in part by promoting the release of the growth factor FGF2 from the extracellular matrix.
  Evidence for the pathway: experimental (PMID:7615638, PMID:8340368)

Pathway: protein glycosylation (protein modification) in Rattus norvegicus (Rat). (part 2 of 3)
